MNXR164837: reaction in the MetaNetX namespace

Reaction: a holo [BryB polyketide synthase] + holo [BryP acyl-carrier protein] + CO2 + NADP(+) + (2E,5Z,7S,8E,13E,15S,17R,18R)-7,15,17,18-tetrahydroxy-5,13-bis(2-methoxy-2-oxoethylidene)-10,10-dimethyl-11-oxononadeca-2,8-dienoyl-[BryC PKS] + H2O = a holo [BryC polyketide synthase] + malonyl-[BryP acyl-carrier protein] + 2 H(+) + NADPH + (3E,6E,11E,13S,15R,16R)-5,13,15,16-tetrahydroxy-3,11-di(2-methoxy-2-oxoethylidene)-8,8-dimethyl-9-oxoheptadec-2,6-dienoyl-[BryB polyketide synthase]
Mass and charge balanced.
EC numbers: 2.3.1

The same reaction in each source database:
- MetaCyc RXN-20473: malonyl-[BryP acyl-carrier protein] + (3E,6E,11E,13S,15R,16R)-5,13,15,16-tetrahydroxy-3,11-di(2-methoxy-2-oxoethylidene)-8,8-dimethyl-9-oxoheptadec-2,6-dienoyl-[BryB polyketide synthase] + a holo [BryC polyketide synthase] + NADPH + 2 H+ => (2E,5Z,7S,8E,13E,15S,17R,18R)-7,15,17,18-tetrahydroxy-5,13-bis(2-methoxy-2-oxoethylidene)-10,10-dimethyl-11-oxononadeca-2,8-dienoyl-[BryC PKS] + holo [BryP acyl-carrier protein] + CO2 + a holo [BryB polyketide synthase] + H2O + NADP+
